Pathway figure: Metformin Treatment in the Period After Stroke Prevents Nitrative Stress and Restores Angiogenic Signaling in the Brain in Diabetes.
Paper: Metformin Treatment in the Period After Stroke Prevents Nitrative Stress and Restores Angiogenic Signaling in the Brain in Diabetes. Mohammed Abdelsaid, et al. Diabetes. 2015 May;64(5):1804-1817. PMC4407857, Figure 8

Caption: A schematic representation of the proposed mechanism by which I/R injury in the diabetic setting increases peroxynitrite and nitrative stress, resulting in tyrosine nitration of p85, the regulatory subunit of PI3K. I/R diverts the downstream Akt survival signal to the apoptotic p38 MAPK pathway, which increases endothelial apoptosis and decreases cerebral angiogenesis. EC, endothelial cell; NY, nitrotyrosine.
